Reaction: S-Adenosyl-L-methionine + WGGYSR(omega-N-monomethylarginine)GGYGGW <-> S-Adenosyl-L-homocysteine + WGGYSR(asymmetric omega-N,N-dimethylarginine)GGYGGW (SABIO-RK)
MetaNetX Reaction: MNXR131674

Homo sapiens: Methyltransferases (EC 2.1.1), PRMT6 (Q96LA8). Source: A kinetic study of human protein arginine N-methyltransferase 6 reveals a distributive mechanism (PMID 18263580).
  S-Adenosyl-L-methionine + WGGYSR(omega-N-monomethylarginine)GGYGGW => S-Adenosyl-L-homocysteine + WGGYSR(asymmetric omega-N,N-dimethylarginine)GGYGGW; rate law Sequential ordered Bi Bi; recombinant; pH 8, 37 °C; Km(WGGYSR(omega-N-monomethylarginine)GGYGGW) 0.0001837 ± 1.23e-05 M, kcat/Km(WGGYSR(omega-N-monomethylarginine)GGYGGW) 13.1 ± 0.03 M^-1 s^-1, Km(S-Adenosyl-L-methionine) 1.86e-05 ± 3.3e-06 M, concentration(WGGYSR(omega-N-monomethylarginine)GGYGGW) 2.5e-05 to 0.00015 M, kcat 0.0025 ± 0.0001 s^-1, kcat/Km(S-Adenosyl-L-methionine) 134.8 ± 20.5 M^-1 s^-1, concentration(unknown compound) 7.7e-07 M, Kd(S-Adenosyl-L-homocysteine) 1.65e-05 ± 1.9e-06 M, concentration(S-Adenosyl-L-methionine) 5e-06 to 0.00015 M, Vmax 5.5e-08 ± 1.667e-09 mol s^-1 g^-1
  S-Adenosyl-L-methionine + WGGYSR(omega-N-monomethylarginine)GGYGGW => WGGYSR(asymmetric omega-N,N-dimethylarginine)GGYGGW + S-Adenosyl-L-homocysteine; rate law Mixed product inhibition; recombinant; pH 8, 37 °C; concentration(WGGYSR(omega-N-monomethylarginine)GGYGGW) 2.5e-05 to 0.0001 M, Ki(S-Adenosyl-L-homocysteine) 5.3e-06 M, concentration(unknown compound) 7.7e-07 M, Ki(S-Adenosyl-L-homocysteine) 8e-07 M, concentration(S-Adenosyl-L-homocysteine) 0 to 1.5e-05 M, concentration(S-Adenosyl-L-methionine) 2e-05 M
  S-Adenosyl-L-methionine + WGGYSR(omega-N-monomethylarginine)GGYGGW => S-Adenosyl-L-homocysteine + WGGYSR(asymmetric omega-N,N-dimethylarginine)GGYGGW; rate law Competitive product inhibition; recombinant; pH 8, 37 °C; concentration(S-Adenosyl-L-methionine) 1e-05 to 5e-05 M, concentration(unknown compound) 7.7e-07 M, concentration(S-Adenosyl-L-homocysteine) 0 to 1.5e-05 M, Ki(S-Adenosyl-L-homocysteine) 1.9e-06 M, concentration(WGGYSR(omega-N-monomethylarginine)GGYGGW) 0.0001 M
  WGGYSR(omega-N-monomethylarginine)GGYGGW + S-Adenosyl-L-methionine => WGGYSR(asymmetric omega-N,N-dimethylarginine)GGYGGW + S-Adenosyl-L-homocysteine; rate law Mixed product inhibition; recombinant; pH 8, 37 °C; concentration(S-Adenosyl-L-methionine) 2e-05 M, concentration(unknown compound) 7.7e-07 M, concentration(WGGYSR(omega-N-monomethylarginine)GGYGGW) 2.5e-05 to 0.0001 M, concentration(WGGYSR(asymmetric omega-N,N-dimethylarginine)GGYGGW) 0 to 0.0003 M, Ki(WGGYSR(asymmetric omega-N,N-dimethylarginine)GGYGGW) 0.00024 M, Ki(WGGYSR(asymmetric omega-N,N-dimethylarginine)GGYGGW) 0.0004 M
  WGGYSR(omega-N-monomethylarginine)GGYGGW + S-Adenosyl-L-methionine => S-Adenosyl-L-homocysteine + WGGYSR(asymmetric omega-N,N-dimethylarginine)GGYGGW; rate law Mixed product inhibition; recombinant; pH 8, 37 °C; Ki(WGGYSR(asymmetric omega-N,N-dimethylarginine)GGYGGW) 0.00022 M, concentration(WGGYSR(asymmetric omega-N,N-dimethylarginine)GGYGGW) 0 to 0.0003 M, Ki(WGGYSR(asymmetric omega-N,N-dimethylarginine)GGYGGW) 0.00044 M, concentration(WGGYSR(omega-N-monomethylarginine)GGYGGW) 5e-05 M, concentration(S-Adenosyl-L-methionine) 1e-05 to 5e-05 M, concentration(unknown compound) 7.7e-07 M